Relations of Homo sapiens RIDA in Comparative Toxicogenomics Database, through Pathway Commons
This database curates links between chemicals and genes. Its gene-to-gene pairs are inferred by rule, often only because both genes are linked to the same chemical, so the cited papers may not show a direct effect.

RIDA has its state changed by AQP7 [PMID 11972053, 32406909]; AQP9 [PMID 11972053, 19341753, 32406909]; AS3MT [PMID 28537708, 32406909]; CTSL [PMID 23968587, 32406909]; GSTO1 [PMID 16930657, 32406909]; PNP [PMID 12928150, 19248796, 32406909]; SLCO1B1 [PMID 16479312, 32406909].
RIDA is affected by (-)-epigallocatechin 3-gallate [PMID 22079256]; 2-methylcholine [PMID 21179406]; 4,4'-sulfonyldiphenol [PMID 34186270]; Bisphenol B [PMID 34186270]; N(alpha)-methyl-L-tryptophan [PMID 31054353]; O-methyleugenol [PMID 32234424]; Resveratrol [PMID 23557933]; aflatoxin B1 [PMID 20106945, 22100608, 27153756]; all-trans-retinoic acid [PMID 21934132, 23724009, 33167477]; aristolochic acid A [PMID 33212167]; arsenite(3-) [PMID 32406909]; azathioprine [PMID 22623647]; benzo[a]pyrene [PMID 32234424, 32717239]; benzo[a]pyrene diol epoxide I [PMID 20018196]; bisphenol A [PMID 25181051, 30903817, 31715268, 32145629, 33221593]; cadmium dichloride [PMID 24527689]; copper(II) sulfate [PMID 19549813]; cyclosporin A [PMID 19770486, 20106945, 25562108, 27989131]; dicrotophos [PMID 28302478]; dioxygen [PMID 24236059]; paracetamol [PMID 29067470, 33387578]; perfluorooctane-1-sulfonic acid [PMID 27153767]; potassium chromate [PMID 22079256]; silicon dioxide [PMID 25351596]; sunitinib [PMID 31533062].
RIDA is affected by valproic acid [PMID 29154799].
RIDA is in a complex with G3BP1.